Escherichia coli serotype O:8 O antigen (cpd46133) in ModelSEED biochemistry

formula C142H235NO78P2R, charge -2; SMILES CO[C@@H]1[C@H](O)[C@@H](O*O[C@@H]2[C@H](O)[C@H](O[C@@H]3[C@@H](O[C@@H]4[C@@H](O[C@@H]5[C@H](O)[C@H](O[C@@H]6[C@@H](O[C@@H]7[C@@H](O[C@@H]8[C@H](O)[C@H](O[C@@H]9[C@@H](O[C@@H]%10[C@@H](O[C@@H]%11[C@H](O)[C@@H](O[C@@H]%12[C@H](O)[C@@H](O[C@@H]%13[C@H](O)[C@@H](O[C@H]%14[C@H](O)[C@@H](CO)O[C@H](OP(=O)([O-])OP(=O)([O-])OC/C=C(/C)CC/C=C(/C)CC/C=C(/C)CC/C=C(/C)CC/C=C(/C)CC/C=C(/C)CC/C=C(/C)CC/C=C(/C)CC/C=C(\C)CC/C=C(\C)CCC=C(C)C)[C@@H]%14NC(C)=O)O[C@H](CO)[C@H]%13O)O[C@H](CO)[C@H]%12O)O[C@H](CO)[C@H]%11O)O[C@H](CO)[C@@H](O)[C@@H]%10O)O[C@H](CO)[C@@H](O)[C@@H]9O)O[C@H](CO)[C@H]8O)O[C@H](CO)[C@@H](O)[C@@H]7O)O[C@H](CO)[C@@H](O)[C@@H]6O)O[C@H](CO)[C@H]5O)O[C@H](CO)[C@@H](O)[C@@H]4O)O[C@H](CO)[C@@H](O)[C@@H]3O)O[C@H](CO)[C@H]2O)O[C@H](CO)[C@H]1O

Synonyms: 3-O-methyl-alpha-D-Man-(1->3)-[alpha-D-Man-(1->3)-beta-D-Man-(1->2)-alpha-D-Man-(1->2)]n-alpha-D-Man-(1->3)-alpha-D-Man-(1->3)-alpha-D-Man-(1->3)-alphaGlcNAc-PP-Und; 3-O-methyl-alpha-D-mannosyl-(1->3)-[alpha-D-mannosyl-(1->3)-beta-D-mannosyl-(1->2)-alpha-D-mannosyl-(1->2)]n-alpha-D-mannosyl-(1->3)-alpha-D-mannosyl-(1->3)-alpha-D-mannosyl-(1->3)-N-acetyl-alpha-D-glucosaminyl-diphospho-ditrans,octacis-undecaprenol

MetaCyc CPD-24087

Formed in:
- S-Adenosyl-L-methionine + alpha-D-Man-(1->3)-[alpha-D-Man-(1->3)-beta-D-Man-(1->2)-alpha-D-Man-(1->2)]n-alpha-D-Man-(1->3)-alpha-D-Man-(1->3)-alpha-D-Man-(1->3)-alphaGlcNAc-PP-Und <=> S-Adenosyl-homocysteine + H+ + Escherichia coli serotype O:8 O antigen (rxn58888)
- H2O [inside] + ATP [outside] + Escherichia coli serotype O:8 O antigen [inside] => ADP [inside] + Phosphate [inside] + H+ [inside] + Escherichia coli serotype O:8 O antigen [outside] (rxn59333)